# killer cell lectin-like receptor subfamily A member 9
KEGG ortholog K24240
Symbol: KLRA9, Ly49I

## Pathways
Natural killer cell mediated cytotoxicity (map04650)

## Functional classification
KEGG Orthology (KO) > Brite Hierarchies > Protein families: signaling and cellular processes > Lectins
Lectins > C-Type lectins > Gropu 5: NK-cell receptors

## Genes in model organisms
Mus musculus (house mouse): Klra9

## References
Held W et al. Allelic exclusion of Ly49-family genes encoding class I MHC-specific receptors on NK cells. Nature 376:355-8 (1995) PMID:7630404
